Reaction catalysed:
- a carotenoid psi-end derivative = a carotenoid epsilon-end derivative
Rhea reactions: all-trans-lycopene = delta-carotene (RHEA:53124); delta-carotene = epsilon-carotene (RHEA:53128); a carotenoid psi-end derivative = a carotenoid epsilon-end derivative (RHEA:55616)
Pathways recorded on its proteins:
- Carotenoid biosynthesis; alpha-zeacarotene biosynthesis (3)
- Carotenoid biosynthesis; delta-carotene biosynthesis (3)

Swiss-Prot proteins (3 in 3 organisms):
- Arabidopsis thaliana (Mouse-ear cress): LUT2 (Q38932)
- Oncidium hybrid cultivar (Orchid): LCY-E (D9IL24)
- Solanum lycopersicum (Tomato) (Lycopersicon esculentum): CRTL-E-1 (O65837)

This is EC 5.5.1.18, lycopene epsilon-cyclase.
Class: Isomerases (EC 5.-.-.-) > Intramolecular lyases (EC 5.5.-.-) > Intramolecular lyases (EC 5.5.1.-)
Comments:
- The carotenoid lycopene has the psi-end group at both ends.
- When acting on one end, this enzyme forms delta-carotene.
- When acting on both ends, it forms epsilon-carotene.
